Receptor: CATSPER2+CATSPERB
Organism: Homo sapiens

Ligands in cell-cell communication lists:
1. Progesterone (made or released through HSD3B1): listed by CellChatDB v2, CellPhoneDB v5; Progesterone signalling; non-protein signaling; Signaling by Progesterone; ligand-receptor
2. HSD3B1 (3 beta-hydroxysteroid dehydrogenase/Delta 5-->4-isomerase type 1): listed by OmniPath ligrecextra